Curated chemical-gene interactions, Comparative Toxicogenomics Database
Organism: Rattus norvegicus

Interactions in context:
- the compound promotes the reaction [Glutamic Acid results in increased expression of SLC3A2 mRNA] (PMID 25551766)
- the compound promotes the reaction [Glutamic Acid results in increased expression of SLC7A11 mRNA] (PMID 25551766)

Effects on cell and tissue processes:
- the compound inhibits the reaction [Glutamic Acid results in increased cell death], in PC12 Cells (PMID 25551766)
- the compound inhibits the reaction [Yi-Gan San inhibits the reaction [Glutamic Acid results in increased cell death]], in PC12 Cells (PMID 25551766)

Compound: hirsuteine (MeSH C063774)
